STUM (Homo sapiens): relations recorded in Comparative Toxicogenomics Database

STUM is affected by 17beta-estradiol [PMID 19619570]; 2,3,7,8-tetrachlorodibenzodioxine [PMID 19619570]; FR900359 [PMID 37730182]; S-(1,2-dichlorovinyl)-L-cysteine [PMID 35811015]; aflatoxin B1 [PMID 27153756, 30157460]; amiodarone [PMID 19774075]; aristolochic acid A [PMID 33212167]; benzo[a]pyrene [PMID 27901495, 30157460]; bis(2-ethylhexyl) phthalate [PMID 31163220]; doxorubicin [PMID 29803840]; lipopolysaccharide [PMID 35811015]; nickel atom [PMID 25583101]; perfluorohexanesulfonic acid [PMID 25812627]; perfluorononanoic acid [PMID 25812627]; perfluorooctane-1-sulfonic acid [PMID 25812627]; perfluorooctanoic acid [PMID 25812627]; propanal [PMID 26079696]; tebuconazole [PMID 30458266]; triclosan [PMID 30510588]; valproic acid [PMID 23179753].